EC 2.4.1.277: 10-deoxymethynolide desosaminyltransferase

Reaction catalysed:
- 10-deoxymethynolide + dTDP-alpha-D-desosamine = 10-deoxymethymycin + dTDP + H(+)
Other names: glycosyltransferase DesVII
Comments:
- DesVII is the glycosyltransferase responsible for the attachment of dTDP-D-desosamine to 10-deoxymethynolide or narbonolide during the biosynthesis of methymycin, neomethymycin, narbomycin, and pikromycin in the bacterium Streptomyces venezuelae.
- Activity requires an additional protein partner, DesVIII.
Class: Transferases (EC 2.-.-.-) > Glycosyltransferases (EC 2.4.-.-) > Hexosyltransferases (EC 2.4.1.-)
Rhea reactions: 10-deoxymethynolide + dTDP-alpha-D-desosamine = 10-deoxymethymycin + dTDP + H(+) (RHEA:31627)
Pathways recorded on its proteins:
- Antibiotic biosynthesis (1)

Swiss-Prot proteins (1 in 1 organisms):
- Streptomyces venezuelae: desVII (Q9ZGH7)
